Naboctate hydrochloride (USAN)
KEGG drug D05101

Properties:
Formula: C33H53NO3. HCl
Exact mass: 547.3792
Mol weight: 548.24

Efficacy:
Anti-emetic, Antiglaucoma

Cross-references:
CAS: 73747-21-4
PubChem: 47206826
LigandBox: D05101
